Pathway: chorismate biosynthesis
Organism: Karelsulcia muelleri (strain GWSS) (Sulcia muelleri)

Class: Metabolic intermediate biosynthesis

Sub-pathway: chorismate from D-erythrose 4-phosphate and phosphoenolpyruvate
Step 7 of 7: Chorismate synthase, gene aroC (SMGWSS_132), UniProt A8Z5Z2, EC 4.2.3.5
  5-O-(1-carboxyvinyl)-3-phosphoshikimate = chorismate + phosphate [RHEA:21020]
  Cofactors: FMNH2
  Evidence for the pathway: by sequence model
